CFLAR: pathway-derived functional interactions
Reactome functional interaction network. Organism: Homo sapiens.

- CFLAR acts on [activation] OGT, RIPK3, STUB1.
- CFLAR acts on [catalysis] CASP3.
- CFLAR acts on and is inhibited (-) by [activation, inhibition] BIRC2, BIRC3.
- CFLAR inhibits (-) [inhibition, same complex, same reaction, shared input] CASP10, RIPK1, TRADD, TRAF2.
- CFLAR inhibits (-) and is acted on by [activation, catalysis, inhibition, same complex, same reaction, shared input] CASP8.
- CFLAR inhibits (-) and is acted on by [activation, inhibition, same complex, same reaction, shared input] FADD, FAS, FASLG, TNFRSF10A, TNFRSF10B, TNFSF10.
- CFLAR inhibits (-) and is acted on by [activation, inhibition] DAP3, DAXX, MAP3K5.
- CFLAR is acted on by [activation, same reaction] CD95.
- CFLAR is acted on by [expression control] BCL11A, GATA1, MEF2A, NFKB1.
- CFLAR is functionally linked, without direction, to [same complex, shared input] MIB2, RBCK1, RNF31, RPS27A, SHARPIN, UBA52, UBB, UBC, UBE2D1, UBE2L3.
- CFLAR is functionally linked, without direction, to [same complex] CDK4.
- CFLAR is functionally linked, without direction, to [same reaction] BAG4, FAF1.
- CFLAR is inhibited by (-) [inhibition] PTPN11.